(3R)-hydroxyacyl-[ACP]s

SwissLipids class SLM:000508858.
Parent class: Fatty acyl-[ACP]s
Lipid structures in the class: 14